Organism: Homo sapiens

Regulation collected from pathway and interaction resources:
AR (Androgen receptor) regulates transcription of [this gene product] [HTRIdb; PMID 20610535]

Intercellular roles and location: intracellular, transmembrane, transmembrane predicted

Target: DNAJB14
Identifier: Q8TBM8
Protein name: DnaJ homolog subfamily B member 14